Reaction: 2 H(+) + 5-Ribosylparomamine + phosphate = 5''-Phosphoribosylparomamine + H2O
Mass and charge balanced.
Compounds:
- H(+) (MNXM1; mnx:PROTON), H, charge 1, SMILES [H+]
- 5-Ribosylparomamine (MNXM38296; chebi:81450), C17H33N3O11, charge 0, SMILES N[C@H]1[C@@H](O[C@H]2[C@H](O[C@@H]3O[C@H](CO)[C@@H](O)[C@H]3O)[C@@H](O)[C@H](N)C[C@@H]2N)O[C@H](CO)[C@@H](O)[C@@H]1O
- phosphate (MNXM9; chebi:43474), HO4P, charge -2, SMILES [H]OP(=O)([O-])[O-]
- 5''-Phosphoribosylparomamine (MNXM97410; chebi:182964), C17H34N3O14P, charge 0, SMILES N[C@H]1[C@@H](O[C@H]2[C@H](O[C@@H]3O[C@H](COP(=O)(O)O)[C@@H](O)[C@H]3O)[C@@H](O)[C@H](N)C[C@@H]2N)O[C@H](CO)[C@@H](O)[C@@H]1O
- H2O (WATER; mnx:WATER), H2O, charge 0, SMILES [H]O[H]

The same reaction in each source database:
- KEGG: 5''-Phosphoribosylparomamine + H2O <=> 5-Ribosylparomamine + Orthophosphate
- MetaCyc: 5''-phosphoribosylparomamine + H2O => 5-ribosylparomamine + phosphate
- ModelSEED: H2O + 5''-phosphoribosylparomamine = Phosphate + Ribosylparomamine

Names: 5''-phosphoribosylparomamine phosphohydrolase; 5''-phosphoribosylparomamine phosphatase; RXN-13208.c
EC numbers: 3.1.3; 3.1.3.-
Source identifiers: KEGG R11281, MetaCyc RXN-13208, ModelSEED rxn23467
MetaNetX MNXR114579
